BREAKFIELD_PREDICTED_ATH-MIR169G
Arabidopsis thaliana, PlantGSEA

Predicted targets of ath-miR169g according to Breakfield et al., Genome Research 2011.

Collection: other

Genes (11):
NF-YA1, NF-YA10, JAZ4, NF-YA5, NF-YA3, AT5G42120, AT4G35080, MIR169a, NF-YA8, NF-YA2, NF-YA9
